Olfr117 (MGI:MGI:2177500)
Organism: Mus musculus
Type: Gene Ontology causal activity model

Annotated activities:
- Or2g25 acts causally upstream of or within G protein-coupled receptor signaling pathway [sequence alignment: PMID 14611657]
- Or2g25 acts causally upstream of or within sensory perception of smell [sequence alignment: PMID 14611657]
- Or2g25 has olfactory receptor activity [sequence alignment: PMID 14611657]
Other statements:
- Or2g25 (located in membrane) [sequence alignment: PMID 14611657]